TIRAP: innate immunity interactions
Curated in InnateDB. Organism: Homo sapiens.

BTK physically associates with TIRAP (MAL) (physical association). docking, PMID 24840642
PRKCD physically associates with TIRAP (MAL) (physical association). docking, PMID 24840642
TIRAP (MAL) physically associates with MYD88 (physical association). pull down, PMID 22673208
TLR1 physically associates with TIRAP (MAL) (physical association). pull down, PMID 22673208
TLR2 physically associates with TIRAP (MAL) (physical association). coimmunoprecipitation, epithelial cell, embryonic kidney cell line, PMID 22673208
TLR2 physically associates with TIRAP (MAL) (physical association). pull down, PMID 22673208